SBML model, repository KevinJChen/cellcollective: Stomatal Opening Model

Publication: PMID 27542373

Analyzing the long-term behaviors (attractors) of dynamic models of biological systems can provide valuable insight into biological phenotypes and their stability. In this paper we identify the allowed long-term behaviors of a multi-level, 70-node dynamic model of the stomatal opening process in plants. We start by reducing the model’s huge state space. We first reduce unregulated nodes and simple mediator nodes, then simplify the regulatory functions of selected nodes while keeping the model consistent with experimental observations. We perform attractor analysis on the resulting 32-node reduced model by two methods: 1. converting it into a Boolean model, then applying two attractor-finding algorithms; 2. theoretical analysis of the regulatory functions. We further demonstrate the robustness of signal propagation by showing that a large percentage of single-node knockouts does not affect the stomatal opening level. Combining both methods with analysis of perturbation scenarios, we conclude that all nodes except two in the reduced model have a single attractor; and only two nodes can admit oscillations. The multistability or oscillations of these four nodes do not affect the stomatal opening level in any situation. This conclusion applies to the original model as well in all the biologically meaningful cases. In addition, the stomatal opening level is resilient against single-node knockouts. Thus, we conclude that the complex structure of this signal transduction network provides multiple information propagation pathways while not allowing extensive multistability or oscillations, resulting in robust signal propagation. Our innovative combination of methods offers a promising way to analyze multi-level models.

Compartments: extracellular; cytosol

Species
- BL: symbol S_12; in extracellular; fixed. Blue light
- RL: symbol S_16; in extracellular; fixed. Red light
- CO2_high: symbol S_18; in extracellular; fixed. Air with high carbon dioxide concentration
- CO2: symbol S_31; in extracellular; fixed. Air with ambient carbon dioxide concentration
- ABA: symbol S_45; in extracellular; fixed. Abscisic acid
- PLC: symbol S_1; in cytosol; initial 0; levels 0-1. Phospholipase C Gene: PLC1/ PLC2 UniProt ID: Q39032/ Q39033 Gene ID: 835981/ 819999
- PK_3: symbol S_2; in cytosol; initial 0; levels 0-1. a serine/threonine protein kinase that directly phosphorylates the plasma membrane H-ATPase o denote node levels in this model, similar to a multi-level model, the number represents the level of the node, in this case PK.
- carbfix_high: symbol S_3; in cytosol; initial 0; levels 0-1. Higher levels of light-independent reactions of photosynthesis
- phot1_complex: symbol S_4; in cytosol; initial 0; levels 0-1. Gene: GRF6 Gene ID: P48349 14-3-3 protein bound phototropin 1 Protein: 14-3-3-like protein GF14 lambda Protein: Phototropin-1 Gene: PHOT1 Gene ID: 823721
- PK_1: symbol S_5; in cytosol; initial 0; levels 0-1. a serine/threonine protein kinase that directly phosphorylates the plasma membrane H-ATPase To denote node levels in this model, similar to a multi-level model, the number represents the level of the node, in this case PK.
- carbfix: symbol S_6; in cytosol; initial 0; levels 0-1. Light-independent reactions of photosynthesis
- sucrose: symbol S_7; in cytosol; initial 0; levels 0-1. Disaccharide made of glucose and fructose, produced by plants
- HATPase_2: symbol S_8; in cytosol; initial 0; levels 0-1. 14-3-3 protein bound H+-ATPase
- HATPase_1: symbol S_9; in cytosol; initial 0; levels 0-1. 14-3-3 protein bound H+-ATPase To denote node levels in this model, similar to a multi-level model, the number represents the level of the node, in this case HATPase.
- phph: symbol S_10; in cytosol; initial 0; levels 0-1. Light-dependent reactions of photosynthesis
- PLD_high: symbol S_11; in cytosol; initial 0; levels 0-1. Higher levels of phospholipase D
- SO_1: symbol S_13; in cytosol; initial 0; levels 0-1. Stomatal opening
- Cac_high: symbol S_14; in cytosol; initial 0; levels 0-1. Higher levels of cytosolic Ca2+ concentration
- PP1cc_3: symbol S_15; in cytosol; initial 0; levels 0-1. The catalytic subunit of type 1 phosphatase located in the cytosol To denote node levels in this model, similar to a multi-level model, the number represents the level of the node, in this case PP1cc.
- Kin: symbol S_17; in cytosol; initial 0; levels 0-1. K+ inward channels at the plasma
- Ci_sup: symbol S_19; in cytosol; initial 0; levels 0-1. Intercellular CO2 concentration
- PMV_neg: symbol S_20; in cytosol; initial 0; levels 0-1. Negative Plasma Membrane Voltage
- MCPS: symbol S_21; in cytosol; initial 0; levels 0-1. Mesophyll cell photosynthesis
- AnionCh_high: symbol S_22; in cytosol; initial 0; levels 0-1. Higher levels of anion efflux channels at the plasma membrane
- PK_2: symbol S_23; in cytosol; initial 0; levels 0-1. a serine/threonine protein kinase that directly phosphorylates the plasma membrane H-ATPase o denote node levels in this model, similar to a multi-level model, the number represents the level of the node, in this case PK.
- SO_2: symbol S_24; in cytosol; initial 0; levels 0-1. Stomatal opening
- PMV_pos : symbol S_25; in cytosol; initial 0; levels 0-1. Positive Plasma Membrane Voltage
- PLA2: symbol S_26; in cytosol; initial 0; levels 0-1. Phospholipase A2β Gene: PLA2-β UniProt ID: Q8GZB4 Gene ID: ID: 816488
- PLD: symbol S_27; in cytosol; initial 0; levels 0-1. Phospholipase D
- Kout: symbol S_28; in cytosol; initial 0; levels 0-1. K+ outward channels at plasma membrane
- SO_3: symbol S_29; in cytosol; initial 0; levels 0-1. Stomatal opening
- ABI1: symbol S_30; in cytosol; initial 0; levels 0-1. 2C-type protein phosphatase Gene: ABI1 UniProtID: P49597 Gene ID: 828714
- Kc: symbol S_32; in cytosol; initial 0; levels 0-1. cytosolic K+ concentration
- KEV: symbol S_33; in cytosol; initial 0; levels 0-1. K+ efflux from the vacuole to the cytosol
- NO: symbol S_34; in cytosol; initial 0; levels 0-1. Nitric oxide
- Ci: symbol S_35; in cytosol; initial 0; levels 0-1. Intercellular CO2 concentration
- CaATPase: symbol S_36; in cytosol; initial 0; levels 0-1. Ca2+-ATPases and Ca2+/H+ antiporters responsible for Ca2+ efflux from the cytosol
- PP1cc_2: symbol S_37; in cytosol; initial 0; levels 0-1. The catalytic subunit of type 1 phosphatase located in the cytosol To denote node levels in this model, similar to a multi-level model, the number represents the level of the node, in this case PP1cc.
- CaR: symbol S_38; in cytosol; initial 0; levels 0-1. Ca2+ release from intracellular stores
- phph_high: symbol S_39; in cytosol; initial 0; levels 0-1. Higher levels of light-dependent reactions of photosynthesis
- HATPase_3: symbol S_40; in cytosol; initial 0; levels 0-1. 14-3-3 protein bound H+-ATPase
- CaIc: symbol S_41; in cytosol; initial 0; levels 0-1. Inward Ca2+ permeable channels
- MCPS_high: symbol S_42; in cytosol; initial 0; levels 0-1. Higher levels of mesophyll cell photosynthesis
- AnionCh: symbol S_43; in cytosol; initial 0; levels 0-1. Anion efflux channels at the plasma membrane
- Kv: symbol S_44; in cytosol; initial 0; levels 0-1. vacuolar K+ concentration
- ROS: symbol S_46; in cytosol; initial 0; levels 0-1. Reactive oxygen species
- FFA: symbol S_47; in cytosol; initial 0; levels 0-1. Free Fatty Acids
- Cac: symbol S_48; in cytosol; initial 0; levels 0-1. Cytosolic Ca2+ concentration
- PP1cc_1: symbol S_49; in cytosol; initial 0; levels 0-1. The catalytic subunit of type 1 phosphatase located in the cytosol To denote node levels in this model, similar to a multi-level model, the number represents the level of the node, in this case PP1cc.

Logical rules
- PLC: level 1 if S_45 = 1 and S_48 = 1 or S_12 = 1; otherwise 0
   inputs: ABA (activates), Cac (activates), BL (activates)
   ABA in conjunction with Cac activates PLC. BL activates PLC.
- PK_3: level 1 if S_49 = 1 and (S_19 = 1 and S_15 = 1 and not (S_37 = 1) and not (S_35 = 1) or S_37 = 1 and not (S_19 = 1) and not (S_35 = 1) and not (S_15 = 1) or S_35 = 1 and S_15 = 1 and not (S_37 = 1) and not (S_19 = 1)); otherwise 0
   inputs: PP1cc_2 (dual effect), Ci_sup (dual effect), Ci (dual effect), PP1cc_1 (activates), PP1cc_3 (dual effect)
   PP1cc_1 is a positive regulators of PK_1 when specific combinations of each PP1cc are met.
- carbfix_high: level 1 if S_35 = 1 and S_39 = 1 or S_31 = 1 and S_39 = 1; otherwise 0
   inputs: phph_high (activates), Ci (activates), CO2 (activates)
   Ci and CO2 activate carbfix_high when phph_high is active.
- phot1_complex: level 1 if S_12 = 1; otherwise 0
   inputs: BL (activates)
   BL activates phot1_complex.
- PK_1: level 1 if S_35 = 1 and not (S_15 = 1) and S_37 = 1 and S_49 = 1 and not (S_19 = 1) or S_49 = 1 and (not (S_37 = 1) or S_37 = 1 and not (S_15 = 1)) and not (S_35 = 1 or S_19 = 1) or S_37 = 1 and S_15 = 1 and not (S_49 = 1) and not (S_35 = 1 or S_19 = 1) or S_19 = 1 and (S_37 = 1 and S_49 = 1 and not (S_15 = 1) or S_49 = 1 and S_15 = 1 and not (S_37 = 1)) and not (S_35 = 1); otherwise 0
   inputs: PP1cc_2 (dual effect), Ci (dual effect), Ci_sup (dual effect), PP1cc_1 (dual effect), PP1cc_3 (dual effect)
   PP1cc_1 and PP1cc_2 are positive regulators of PK_1 when specific combinations of each PP1cc are met. Ci and Ci_sup can activate PK_1 when specific conditions of PP1cc are met. Ci and Ci_sup are negative regulators of PK_1 and are dominant to The PP1cc's.
- carbfix: level 1 if S_31 = 1 and S_10 = 1 or S_35 = 1 and S_10 = 1; otherwise 0
   inputs: Ci (activates), phph (activates), CO2 (activates)
   CO2 and Ci actvate carbfix when phph is active.
- sucrose: level 1 if S_27 = 1 and not (S_45 = 1); otherwise 0
   inputs: ABA (inhibits), PLD (activates)
   PLD activates sucrose. ABA inhibits sucrose and is dominant to PLD.
- HATPase_2: level 1 if S_26 = 1 and S_5 = 1 and S_23 = 1 and S_10 = 1 and S_2 = 1 and not (S_47 = 1) and not (S_14 = 1) or S_47 = 1 and S_5 = 1 and S_39 = 1 and S_23 = 1 and S_10 = 1 and S_2 = 1 and not (S_14 = 1) or S_47 = 1 and S_5 = 1 and not (S_23 = 1) and not (S_10 = 1) and not (S_2 = 1) and not (S_14 = 1) or S_47 = 1 and S_23 = 1 and S_10 = 1 and not (S_5 = 1) and not (S_2 = 1) and not (S_14 = 1) or S_47 = 1 and S_5 = 1 and S_39 = 1 and S_23 = 1 and not (S_2 = 1) and not (S_14 = 1) or S_26 = 1 and S_23 = 1 and S_10 = 1 and not (S_5 = 1) and not (S_47 = 1) and not (S_2 = 1) and not (S_14 = 1) or S_26 = 1 and S_5 = 1 and not (S_23 = 1) and not (S_47 = 1) and not (S_10 = 1) and not (S_2 = 1) and not (S_14 = 1) or S_26 = 1 and S_5 = 1 and S_39 = 1 and S_23 = 1 and not (S_47 = 1) and not (S_2 = 1) and not (S_14 = 1) or S_47 = 1 and S_5 = 1 and S_23 = 1 and S_10 = 1 and S_2 = 1 and not (S_14 = 1); otherwise 0
   inputs: PK_1 (dual effect), PLA2 (activates), phph_high (activates), PK_2 (dual effect), FFA (dual effect), Cac_high (inhibits), phph (dual effect), PK_3 (dual effect)
   FFA and PLA2 are positive regulators of HATPase_2. FFA and PLA2 activate HATPase_2 when certain conditions or PK_2, PK_3, PK_1, and phph are met. Cac_high inhibits HATPase_2 and is dominant to FFA and PLA2.
- HATPase_1: level 1 if S_47 = 1 and (S_5 = 1 and S_23 = 1 and not (S_2 = 1) or S_23 = 1 and S_10 = 1 and S_2 = 1 and not (S_5 = 1) or S_5 = 1 and S_23 = 1 and S_2 = 1 or S_5 = 1 and S_10 = 1 and not (S_23 = 1) or S_5 = 1 and S_2 = 1 and not (S_23 = 1)) and not (S_14 = 1) or S_26 = 1 and (S_5 = 1 and S_2 = 1 and not (S_23 = 1) and not (S_47 = 1) or S_5 = 1 and S_10 = 1 and not (S_23 = 1) and not (S_47 = 1) and not (S_2 = 1) or S_5 = 1 and S_23 = 1 and not (S_47 = 1) or S_23 = 1 and S_10 = 1 and S_2 = 1 and not (S_5 = 1) and not (S_47 = 1) or S_5 = 1 and S_23 = 1 and S_10 = 1 and S_2 = 1 and not (S_47 = 1)) and not (S_14 = 1); otherwise 0
   inputs: PK_1 (dual effect), PLA2 (activates), FFA (dual effect), PK_2 (dual effect), Cac_high (inhibits), phph (activates), PK_3 (dual effect)
   FFA and PLA2 are positive regulators of HATPase_1. FFA and PLA2 activate HATPase_1 when certain conditions of PK_2, PK_3, PK_1, and phph are met. Cac_high inhibits HATPase_1 and is dominant to FFA and PLA2.
- phph: level 1 if S_16 = 1 or S_12 = 1; otherwise 0
   inputs: RL (activates), BL (activates)
   BL and RL activate phph.
- PLD_high: level 1 if S_45 = 1 and S_34 = 1; otherwise 0
   inputs: ABA (activates), NO (activates)
   ABA activates PLD_high when NO is active.
- SO_1: level 1 if S_9 = 1 and S_44 = 1; otherwise 0
   inputs: Kv (activates), HATPase_1 (activates)
   HATPase_1 activates SO_1 when Kv is active.
- Cac_high: level 1 if S_38 = 1 and S_45 = 1 and not (S_36 = 1) or S_41 = 1 and S_45 = 1 and not (S_36 = 1); otherwise 0
   inputs: ABA (activates), CaR (activates), CaATPase (inhibits), CaIc (activates)
   CalC and CaR activate Cac_high when ABA is active. CaATPase inhibits Cac_high and is dominant to CalC and CaR.
- PP1cc_3: level 1 if S_4 = 1 and S_27 = 1 and not (S_11 = 1) or S_11 = 1 and not (S_12 = 1) and not (S_4 = 1) or S_12 = 1 and S_27 = 1 and not (S_11 = 1) or not (S_11 = 1 or S_27 = 1 or S_12 = 1 or S_4 = 1); otherwise 0
   inputs: PLD_high (activates), PLD (activates), BL (dual effect), phot1_complex (dual effect)
   PLD_high activates PP1cc_2 when BL and photo1_complex are inactive. BL and photo1_complex activates PP1cc_2 when PLD is active and PLD_high are inactive. In order to correctly simulate "OR NOT" relationships (ex, Ci AND Ci_sup OR NOT Cac_high) in Cell Collective, additional positive and negative relationships have been added. The original Boolean equation reads as follows: (not (phot1_complex or BL)and not (PLD and not PLD_high)) or ((phot1_complex or BL) and PLD and not PLD_high).
- Kin: level 1 if S_47 = 1 and (not (S_19 = 1) or not (S_35 = 1)) and S_20 = 1 or S_20 = 1 and S_19 = 1 and not (S_45 = 1) and not (S_47 = 1) and not (S_35 = 1) and not (S_14 = 1) or S_45 = 1 and (not (S_19 = 1) or not (S_35 = 1)) and S_20 = 1 or S_20 = 1 and not (S_45 = 1) and not (S_19 = 1) and not (S_47 = 1) and not (S_14 = 1); otherwise 0
   inputs: PMV_neg (activates), ABA (dual effect), Ci_sup (dual effect), Ci (dual effect), FFA (dual effect), Cac_high (inhibits)
   FFA, ABA, PMV_neg activate Kin when certain conditions with Ci, Ci_sup, Cac_high, ABA, and PMV_neg are met. In order to correctly simulate "OR NOT" relationships (ex, FFA or not Cac_high) in Cell Collective, additional positive and negative relationships have been added. The original Boolean equation reads as follows: (FFA or not Cac_high or ABA) and (not (Ci and Ci_sup))and PMV_neg.
- Ci_sup: level 1 if S_31 = 1 and (S_3 = 1 or S_18 = 1 or S_42 = 1); otherwise 0
   inputs: carbfix_high (activates), CO2_high (activates), CO2 (activates), MCPS_high (activates)
   CO2 activates Ci_sup when carbfix_high, CO2_high, or MCPS_high is active.
- PMV_neg: level 1 if S_20 = 1 and (not (S_43 = 1) and not (S_14 = 1) and not (S_25 = 1) and not (S_33 = 1) and not (S_40 = 1) and not (S_9 = 1) and not (S_8 = 1) or S_14 = 1 and (S_40 = 1 or S_9 = 1 or S_8 = 1) or S_25 = 1 and not (S_43 = 1) and not (S_14 = 1) and not (S_33 = 1) and not (S_40 = 1) and not (S_9 = 1) and not (S_8 = 1) or not (S_14 = 1) and (S_40 = 1 or S_9 = 1 or S_8 = 1)) and not (S_43 = 1) or S_9 = 1 and (not (S_25 = 1) or S_20 = 1 and S_43 = 1) and not (S_14 = 1 or S_33 = 1) or S_40 = 1 and (not (S_25 = 1) or S_20 = 1 and S_43 = 1) and not (S_14 = 1 or S_33 = 1) or S_8 = 1 and (not (S_25 = 1) or S_20 = 1 and S_43 = 1) and not (S_14 = 1 or S_33 = 1); otherwise 0
   inputs: PMV_neg (activates), AnionCh (dual effect), Cac_high (dual effect), PMV_pos  (dual effect), KEV (inhibits), HATPase_3 (dual effect), HATPase_1 (dual effect), HATPase_2 (dual effect)
   In order to correctly simulate "OR NOT" relationships (ex, PMV_neg or not PMV_pos) in Cell Collective, additional positive and negative relationships have been added. The original Boolean equation reads as follows: ((HATPase_1 or HATPase_2 or HATPase_3) and (((AnionCh and PMV_neg) and not (Cac_high or KEV)) or (not (AnionCh and PMV_neg) and ((PMV_neg) or ((not PMV_pos and not PMV_neg) and not (Cac_high or KEV)))))) or (not (HATPase_1 or HATPase_2 or HATPase_3) and (not (AnionCh and PMV_neg))and PMV_neg and not (Cac_high or KEV))
- MCPS: level 1 if S_35 = 1 and (S_16 = 1 or S_12 = 1) or S_19 = 1 and (S_16 = 1 or S_12 = 1); otherwise 0
   inputs: Ci_sup (activates), Ci (activates), RL (activates), BL (activates)
   Ci and Ci_sup activate MCPS when either BL or RL is active.
- AnionCh_high: level 1 if S_45 = 1 and not (S_30 = 1) or S_14 = 1 and not (S_30 = 1) or S_35 = 1 and S_19 = 1; otherwise 0
   inputs: ABI1 (inhibits), ABA (activates), Ci (activates), Ci_sup (activates), Cac_high (activates)
   ABA and Cac_high activates AnionCh_high. Ci activates AnionCh_high when Ci_sup is active. ABI1 inhibits AnionCh_high and is dominant to ABA and Cac_high.
- PK_2: level 1 if S_19 = 1 and (S_37 = 1 and S_15 = 1 and not (S_49 = 1) or S_49 = 1 and not (S_37 = 1) and not (S_15 = 1) or S_37 = 1 and S_49 = 1 and not (S_15 = 1)) and not (S_35 = 1) or S_15 = 1 and not (S_37 = 1) and not (S_49 = 1) and not (S_19 = 1 or S_35 = 1) or S_37 = 1 and (S_49 = 1 and not (S_15 = 1) or not (S_49 = 1) and not (S_15 = 1) or S_49 = 1 and S_15 = 1) and not (S_19 = 1 or S_35 = 1) or S_49 = 1 and S_35 = 1 and not (S_37 = 1) and not (S_19 = 1) or not (S_37 = 1 or S_19 = 1 or S_35 = 1 or S_49 = 1 or S_15 = 1); otherwise 0
   inputs: PP1cc_2 (dual effect), Ci_sup (dual effect), Ci (dual effect), PP1cc_1 (dual effect), PP1cc_3 (dual effect)
   PP1cc_1 and PP1cc_2 are positive regulators of PK_1 when specific combinations of each PP1cc are met. Ci and Ci_sup can activate PK_1 when specific conditions of PP1cc are met. Ci and Ci_sup are negative regulators of PK_1 and are dominant to The PP1cc's.
- SO_2: level 1 if S_7 = 1 and not (S_44 = 1) or S_8 = 1 and S_44 = 1; otherwise 0
   inputs: Kv (activates), sucrose (activates), HATPase_2 (activates)
   HATPase_1 activates SO_1 when Kv is active.
- PMV_pos : level 1 if S_14 = 1 and not (S_40 = 1) and not (S_9 = 1) and not (S_8 = 1) and not (S_43 = 1 or S_20 = 1) or S_43 = 1 and (S_33 = 1 and not (S_14 = 1) and not (S_40 = 1) and not (S_9 = 1) and not (S_8 = 1) or not (S_40 = 1) and not (S_9 = 1) and not (S_8 = 1) and S_14 = 1 or S_25 = 1 and not (S_20 = 1) and not (S_14 = 1) and not (S_40 = 1) and not (S_9 = 1) and not (S_8 = 1)) or S_25 = 1 and (S_43 = 1 and S_14 = 1 and (S_40 = 1 or S_9 = 1 or S_8 = 1) or S_43 = 1 and S_33 = 1 and (S_40 = 1 or S_9 = 1 or S_8 = 1)) and not (S_20 = 1) or S_33 = 1 and not (S_40 = 1) and not (S_9 = 1) and not (S_8 = 1) and not (S_43 = 1 or S_20 = 1) or S_25 = 1 and (S_33 = 1 and (S_40 = 1 or S_9 = 1 or S_8 = 1) or S_14 = 1 and (S_40 = 1 or S_9 = 1 or S_8 = 1) or not (S_14 = 1) and not (S_33 = 1) and not (S_40 = 1) and not (S_9 = 1) and not (S_8 = 1)) and not (S_43 = 1 or S_20 = 1); otherwise 0
   inputs: PMV_neg (inhibits), AnionCh (dual effect), Cac_high (dual effect), PMV_pos  (activates), KEV (dual effect), HATPase_3 (dual effect), HATPase_1 (dual effect), HATPase_2 (dual effect)
   In order to correctly simulate "OR NOT" relationships (ex, PMV_neg or not PMV_pos) in Cell Collective, additional positive and negative relationships have been added. The original Boolean equation reads as follows:( not (HATPase_1 or HATPase_2 or HATPase_3) and (((AnionCh and PMV_neg) and (Cac_high or KEV)) or (not (AnionCh and PMV_neg) and not PMV_neg and PMV_pos) or (not (AnionCh and PMV_neg) and (not PMV_pos and not PMV_neg) and (Cac_high or KEV)))) or ((HATPase_1 or HATPase_2 or HATPase_3) and (not (AnionCh and PMV_neg)) and not PMV_neg and PMV_pos and (Cac_high or KEV)).
- PLA2: level 1 if S_16 = 1 or S_12 = 1 or S_4 = 1; otherwise 0
   inputs: RL (activates), BL (activates), phot1_complex (activates)
   BL, RL, and phot1_complex are positive regulators of PLA2.
- PLD: level 1 if S_34 = 1 or S_45 = 1; otherwise 0
   inputs: NO (activates), ABA (activates)
   ABA activates PLD. NO activates PLD.
- Kout: level 1 if S_25 = 1 and (S_35 = 1 and S_19 = 1 or S_45 = 1 or not (S_47 = 1) or not (S_46 = 1) or not (S_34 = 1)); otherwise 0
   inputs: ABA (activates), ROS (inhibits), NO (inhibits), Ci (activates), Ci_sup (activates), FFA (activates), PMV_pos  (activates)
   PMV_pos activates Kout when one of the following conditions is met: ci and Ci_sup are active, ABA is active, ROS is inactive, NO is inactive, or FFA is inactive.
- SO_3: level 1 if S_40 = 1 and S_44 = 1; otherwise 0
   inputs: Kv (activates), HATPase_3 (activates)
   HATPase_1 activates SO_1 when Kv is active.
- ABI1: level 1 if not (S_45 = 1); otherwise 0
   inputs: ABA (inhibits)
   ABA inhibits ABl1.
- Kc: level 1 if S_40 = 1 and (S_44 = 1 and S_33 = 1 or S_17 = 1) and not (S_28 = 1 or S_22 = 1 or S_43 = 1) or S_40 = 1 and (S_43 = 1 and S_8 = 1 and S_17 = 1 or S_43 = 1 and S_44 = 1 and S_33 = 1 and S_8 = 1) and not (S_28 = 1 or S_22 = 1) or S_9 = 1 and (S_44 = 1 and S_33 = 1 or S_17 = 1) and not (S_28 = 1) or S_8 = 1 and (S_44 = 1 and S_33 = 1 or S_17 = 1) and not (S_28 = 1 or S_22 = 1 or S_43 = 1); otherwise 0
   inputs: Kout (inhibits), AnionCh (dual effect), Kv (activates), AnionCh_high (inhibits), KEV (activates), HATPase_3 (activates), HATPase_1 (activates), HATPase_2 (activates), Kin (activates)
   HATPase_1, HATPase_2, and HATPase_3 activate Kc when Kin or Kv and KEV are active. HATPase also activates Kc when AnionCh, HATPase_2, and KEV are active or when AnionCh and HATPase_2 and Kin is active. Kout inhibits Kc and is dominant to HATPase_1, HATPase_2, and HATPase_3. AnionCh_high inhibits Kc and is dominant to HATPase_2 and HATPase_3. AnionCh can either inhibit or activate Kc depending on certain conditions.
- KEV: level 1 if S_14 = 1 and S_44 = 1; otherwise 0
   inputs: Kv (activates), Cac_high (activates)
   Cac_high in conjunction with Kv activates KEV.
- NO: level 1 if S_10 = 1 and S_46 = 1; otherwise 0
   inputs: ROS (activates), phph (activates)
   phph in conjunction with ROS activates NO.
- Ci: level 1 if S_31 = 1 and (S_18 = 1 or not (S_3 = 1) and not (S_18 = 1) and not (S_42 = 1)); otherwise 0
   inputs: carbfix_high (inhibits), CO2_high (dual effect), CO2 (activates), MCPS_high (inhibits)
   CO2 activates Ci either when CO2_high is active or when carbfix_high, CO2_high, and MCPS_high is inactive.
- CaATPase: level 1 if S_48 = 1; otherwise 0
   inputs: Cac (activates)
   Cac activates CaATPase.
- PP1cc_2: level 1 if S_12 = 1 and not (S_27 = 1) and not (S_11 = 1) or S_27 = 1 and not (S_12 = 1) and not (S_4 = 1) and not (S_11 = 1) or S_4 = 1 and not (S_27 = 1) and not (S_11 = 1) or not (S_11 = 1 or S_27 = 1 or S_12 = 1 or S_4 = 1); otherwise 0
   inputs: PLD_high (inhibits), PLD (dual effect), BL (dual effect), phot1_complex (dual effect)
   In order to correctly simulate "OR NOT" relationships (ex, Ci AND Ci_sup OR NOT Cac_high) in Cell Collective, additional positive and negative relationships have been added. The original Boolean equation reads as follows: ((phot1_complex or BL)and not PLD and not PLD_high) or (not (phot1_complex or BL)and not PLD_high). PLD_high activates PP1cc_2 when BL or photo1_complex are inactive. PLD_high inhibits PP1cc_2 and is dominant to BL, photo1_complex, and PLD. BL and photo1_complex activates PP1cc_2 when PLD is inactive.
- CaR: level 1 if S_34 = 1 or S_1 = 1; otherwise 0
   inputs: PLC (activates), NO (activates)
   NO activates CaR. PLC activates CaR.
- phph_high: level 1 if S_16 = 1 and S_12 = 1; otherwise 0
   inputs: RL (activates), BL (activates)
   Red light activates phph_high when BL is active.
- HATPase_3: level 1 if S_26 = 1 and S_5 = 1 and S_2 = 1 and not (S_39 = 1 or S_14 = 1 or S_10 = 1 and not (S_39 = 1)) or S_26 = 1 and S_23 = 1 and (not (S_5 = 1) or not (S_2 = 1)) and not (S_39 = 1 or S_14 = 1 or S_10 = 1 and not (S_39 = 1)) or S_26 = 1 and S_5 = 1 and S_23 = 1 and S_10 = 1 and not (S_39 = 1 or S_14 = 1 or S_10 = 1 and not (S_39 = 1)) or S_47 = 1 and S_5 = 1 and S_10 = 1 and not (S_39 = 1) and not (S_23 = 1) and not (S_14 = 1) or S_26 = 1 and S_39 = 1 and S_23 = 1 and not (S_5 = 1) and not (S_47 = 1) and not (S_2 = 1) and not (S_14 = 1) or S_26 = 1 and S_23 = 1 and S_2 = 1 and not (S_14 = 1 or S_10 = 1 and not (S_39 = 1)) or S_47 = 1 and S_5 = 1 and S_10 = 1 and not (S_23 = 1) and not (S_2 = 1) and not (S_14 = 1 or S_10 = 1 and not (S_39 = 1)) or S_47 = 1 and S_23 = 1 and not (S_2 = 1) and not (S_39 = 1 or S_14 = 1 or S_10 = 1 and not (S_39 = 1)) or S_26 = 1 and S_5 = 1 and S_2 = 1 and not (S_23 = 1) and not (S_47 = 1) and not (S_14 = 1) or S_26 = 1 and S_5 = 1 and S_10 = 1 and not (S_23 = 1) and not (S_2 = 1) and not (S_39 = 1 or S_14 = 1 or S_10 = 1 and not (S_39 = 1)) or S_47 = 1 and S_5 = 1 and S_23 = 1 and S_10 = 1 and not (S_2 = 1) and not (S_39 = 1 or S_14 = 1) or S_47 = 1 and S_39 = 1 and S_23 = 1 and S_2 = 1 and not (S_5 = 1) and not (S_26 = 1) and not (S_14 = 1) or S_26 = 1 and S_5 = 1 and S_23 = 1 and S_10 = 1 and not (S_47 = 1) and not (S_2 = 1) and not (S_39 = 1 or S_14 = 1) or S_47 = 1 and S_39 = 1 and S_23 = 1 and not (S_5 = 1) and not (S_2 = 1) and not (S_14 = 1) or S_26 = 1 and S_5 = 1 and S_10 = 1 and not (S_23 = 1) and not (S_47 = 1) and not (S_2 = 1) and not (S_14 = 1) or S_47 = 1 and S_5 = 1 and S_10 = 1 and S_2 = 1 and not (S_14 = 1 or S_10 = 1 and not (S_39 = 1)) or S_47 = 1 and S_5 = 1 and S_2 = 1 and not (S_14 = 1 or S_10 = 1 and not (S_39 = 1)) or S_47 = 1 and S_23 = 1 and S_2 = 1 and not (S_39 = 1 or S_14 = 1 or S_10 = 1 and not (S_39 = 1)); otherwise 0
   inputs: PK_1 (dual effect), PLA2 (dual effect), phph_high (dual effect), PK_2 (dual effect), FFA (dual effect), Cac_high (inhibits), phph (dual effect), PK_3 (dual effect)
   FFA and PLA2 are positive regulators of HATPase_3. FFA and PLA2 activate HATPase_3 when certain conditions or PK_2, PK_3, PK_1, phph and phph_high are met. Cac_high inhibits HATPase_3 and is dominant to FFA and PLA2.
- CaIc: level 1 if S_46 = 1 or S_20 = 1; otherwise 0
   inputs: PMV_neg (activates), ROS (activates)
   ROS activates Calc. PMV-neg activates Calc.
- MCPS_high: level 1 if S_35 = 1 and S_16 = 1 and S_12 = 1 or S_19 = 1 and S_16 = 1 and S_12 = 1; otherwise 0
   inputs: Ci (activates), Ci_sup (activates), RL (activates), BL (activates)
   Ci and Ci_sup activate MCPS_high when either BL or RL is active.
- AnionCh: level 1 if S_45 = 1 and S_30 = 1 and (not (S_14 = 1) and not (S_12 = 1) and not (S_4 = 1) or not (S_12 = 1) and not (S_4 = 1)) or S_35 = 1 and S_19 = 1 or S_45 = 1 and (not (S_30 = 1) and (S_35 = 1 or S_19 = 1) or S_30 = 1 and not (S_12 = 1) and not (S_4 = 1) or not (S_30 = 1) and not (S_19 = 1) and not (S_35 = 1) and not (S_14 = 1)) and not (S_30 = 1 and (S_35 = 1 or S_4 = 1) and not (S_14 = 1) and not (S_12 = 1) or S_30 = 1) or S_35 = 1 and not (S_30 = 1) and not (S_45 = 1) and not (S_19 = 1) and not (S_14 = 1) and not (S_12 = 1) and not (S_4 = 1) or S_30 = 1 and not (S_45 = 1) and not (S_12 = 1) and not (S_4 = 1) or S_19 = 1 and not (S_30 = 1) and not (S_45 = 1) and not (S_14 = 1) and not (S_12 = 1) and not (S_4 = 1) or S_14 = 1 and not (S_30 = 1) or S_35 = 1 and not (S_19 = 1) and not (S_14 = 1) and not (S_12 = 1) and not (S_4 = 1) and S_30 = 1 and S_45 = 1 or not (S_30 = 1 or S_45 = 1 or S_35 = 1 or S_19 = 1 or S_14 = 1 or S_12 = 1 or S_4 = 1); otherwise 0
   inputs: ABI1 (dual effect), ABA (dual effect), Ci (dual effect), Ci_sup (dual effect), Cac_high (dual effect), BL (inhibits), phot1_complex (dual effect)
   Cac-high, Ci, Ci_sup, and ABA are positive regulators of AnionCh. ABI1 and BL is a negative regulator of AnionCh. In order to correctly simulate "OR NOT" relationships (ex, Ci AND Ci_sup OR NOT Cac_high) in Cell Collective, additional positive and negative relationships have been added. The original Boolean equation reads as follows: ((((Cac_high ∨ ABA) ∧ ¬ABI1) ∨ (Ci ∧ Ci_sup)) ∨ (¬(((Cac_high ∨ ABA) ∧ ¬ABI1) ∨ (Ci ∧ Ci_sup)) ∧ ¬(phot1_complex ∨ BL)))
- Kv: level 1 if S_32 = 1; otherwise 0
   inputs: Kc (activates)
   Kc activates Kv.
- ROS: level 1 if S_10 = 1 and S_27 = 1 and not (S_30 = 1); otherwise 0
   inputs: ABI1 (inhibits), phph (activates), PLD (activates)
   phph in conjunction with PDL, when ABl1 is inactive, activates ROS.
- FFA: level 1 if S_26 = 1; otherwise 0
   inputs: PLA2 (activates)
   PLA2 activates FFA.
- Cac: level 1 if S_38 = 1 and not (S_36 = 1) or S_41 = 1 and not (S_36 = 1) or S_45 = 1; otherwise 0
   inputs: ABA (activates), CaR (activates), CaATPase (inhibits), CaIc (activates)
   CaATPase inhibits Cac and is dominant to CalC and CaR. ABA activates Cac. Calc activates Cac. CaR activates Cac.
- PP1cc_1: level 1 if S_4 = 1 or S_12 = 1; otherwise 0
   inputs: BL (activates), phot1_complex (activates)
   BL or photo1_complex activates PP1cc1.